Phf5a (MGI:MGI:2156864)
GO-CAM causal activity model. Organism: Mus musculus.

Other statements:
- Phf5a (located in not nucleolus) [PMID 12054543]
- Phf5a (located in nuclear matrix) [PMID 12054543]